EC 2.7.1.193: protein-N(pi)-phosphohistidine--N-acetyl-D-glucosamine phosphotransferase

Reaction catalysed:
- N(pros)-phospho-L-histidyl-[protein] + N-acetyl-D-glucosamine(out) = N-acetyl-D-glucosamine 6-phosphate(in) + L-histidyl-[protein]
Other names: N-acetyl-D-glucosamine PTS permease
Comments:
- This enzyme is a component (known as enzyme II) of a phosphoenolpyruvate (PEP)-dependent, sugar transporting phosphotransferase system (PTS).
- The system, which is found only in prokaryotes, simultaneously transports its substrate from the periplasm or extracellular space into the cytoplasm and phosphorylates it.
- The phosphate donor, which is shared among the different systems, is a phospho-carrier protein of low molecular mass that has been phosphorylated by EC 2.7.3.9.
- Enzyme II, on the other hand, is specific for a particular substrate, although in some cases alternative substrates can be transported with lower efficiency.
- The reaction involves a successive transfer of the phosphate group to several amino acids within the enzyme before the final transfer to the substrate.
- Formerly EC 2.7.1.69.
Class: Transferases (EC 2.-.-.-) > Transferring phosphorus-containing groups (EC 2.7.-.-) > Phosphotransferases with an alcohol group as acceptor (EC 2.7.1.-)
Rhea reactions: N(pros)-phospho-L-histidyl-[protein] + N-acetyl-D-glucosamine(out) = N-acetyl-D-glucosamine 6-phosphate(in) + L-histidyl-[protein] (RHEA:49240)
Cofactors recorded on its proteins: Zn(2+) (2)

Swiss-Prot proteins (4 in 4 organisms):
- Bacillus subtilis (strain 168): nagP (O34521)
- Escherichia coli (strain K12): nagE (P09323)
- Klebsiella pneumoniae: nagE (P45604)
- Streptomyces coelicolor (strain ATCC BAA-471 / A3(2) / M145): nagF (Q9S2H6)
